Molybdopterin synthase complex
Organism: Escherichia coli K-12
Complex Portal accession: CPX-1970
Also called: MPT synthase; Molybdopterin-synthase sulfurtransferase complex; MSS complex
Assembly: Heterotetramer

Involved in molybdopterin cofactor (Moco) biosynthesis under anaerobic conditions converting molybdopterin precursor Z (CHEBI:52994) to molybdopterin. This requires the incorporation of two sulfur atoms into precursor Z to generate a dithiolene group. The sulfur is provided by moaD.

Gene Ontology: Mo-molybdopterin cofactor biosynthetic process (GO:0006777); MPT synthase complex (GO:1990140); molybdopterin synthase activity (GO:0030366)

Components:
- moaD (Molybdopterin synthase sulfur carrier subunit, UniProt P30748), 2 copies
- moaE (Molybdopterin synthase catalytic subunit, UniProt P30749), 2 copies

EC: 2.8.1.12
Rhea reactions: RHEA:26333
PDB structures: 1fm0, 3bii, 1nvi, 1fma
Evidence: physical interaction evidence used in manual assertion (ECO:0000353); intact:EBI-6876347
References: PMID 18092812, PMID 17223713